MNXR206998: reaction in the MetaNetX namespace

Reaction: Torasemide-M3 [side 1] + chloride [side 2] = Torasemide-M3 [side 2] + chloride [side 1]
Mass and charge balanced. Transport between compartments.
Compounds:
- Torasemide-M3 (MNXM1560776; vmhM:tmdm3), C16H19N4O4S, charge -1, SMILES CC1=C(O)C=CC(N=C2C=CNC=C2S(=O)(=O)NC(=O)[N-]C(C)C)=C1
- chloride (MNXM735978; chebi:17996), Cl, charge -1, SMILES [Cl-]

The same reaction in each source database:
- VMH TMDM3OATt: Chloride [extracellular] + Torasemide-M3 [cytosol] => Chloride [cytosol] + Torasemide-M3 [extracellular]
